Serine/threonine-protein kinase STE20 (STE20, UniProt Q03497)

Organism: Saccharomyces cerevisiae S288C
EC: 2.7.11.1

Regulation:
Cell division control protein 42 activates (+) Serine/threonine-protein kinase STE20
Serine/threonine-protein kinase STE20 activates (+) Serine/threonine-protein kinase STE11
Serine/threonine-protein kinase STE20 activates (+) Phosphorylated serine/threonine-protein kinase STE11
Protein BMH1 activates (+) Serine/threonine-protein kinase STE20
Protein BMH2 activates (+) Serine/threonine-protein kinase STE20
Guanine nucleotide-binding protein subunit beta activates (+) Serine/threonine-protein kinase STE20
Guanine nucleotide-binding protein subunit gamma activates (+) Serine/threonine-protein kinase STE20
Serine/threonine-protein kinase STE20 activates (+) GTPase-activating protein BEM2/IPL2

Function:
MAP4K component of the MAPK pathway required for the mating pheromone response, haploid invasive growth and diploid pseudohyphal development. Links the pheromone response G-protein beta gamma subunits to downstream signaling components. Needed for mating in haploid cells, induction of a mating-specific gene FUS1, induction of mating-specific morphologies, and pheromone-induced proliferation arrest. Required for the regulation of the actin polarization and bud emergence during cell cycle in G1. Involved in the high osmolarity glycerol (HOG) response. Phosphorylates 'Thr-307' and 'Ser-302' or 'Ser-306' of STE11 and 'Ser-357' of MYO3. Phosphorylates histone H2B to form H2BS10ph during meiosis and H2O(2)-induced apoptosis. Its interaction with CDC42 is required for both invasive growth and the formation of pseudohyphae. Its interaction with STE4 is required for the pheromone signaling. - Uniprot